Transcription factor: HOXC11 (homeobox C11)
Species: Homo sapiens
Database: OmniPath curated transcription factor targets

Targets, with the resources that list them (2):
- LCT (lactase): CollecTRI, DoRothEA, DoRothEA-A, ExTRI, GEREDB, GOA, HTRI, HTRIdb, RegNetwork, TRED, TRRUST; PMID 9582375
- S100B (S100 calcium binding protein B): CollecTRI, DoRothEA, ExTRI, GEREDB, SIGNOR, TRRUST; PMID 17488478, 20145129, 21654685
